CREBBP-SMAD2-SMAD4 pentameric complex

Organism: Homo sapiens

Subunits
CREB-binding protein (CREBBP, UniProt Q92793), EC 2.3.1.48. Acetylates histones, giving a specific tag for transcriptional activation. Also acetylates non-histone proteins, like NCOA3 and FOXO1. Binds specifically to phosphorylated CREB and enhances its transcriptional activity toward cAMP-responsive genes. Acts as a coactivator of ALX1 in the presence of EP300.
Mothers against decapentaplegic homolog 2 (SMAD2, UniProt Q15796). Receptor-regulated SMAD (R-SMAD) that is an intracellular signal transducer and transcriptional modulator activated by TGF-beta (transforming growth factor) and activin type 1 receptor kinases. Binds the TRE element in the promoter region of many genes that are regulated by TGF-beta and, on formation of the SMAD2/SMAD4 complex, activates transcription. May act as a tumor suppressor in colorectal carcinoma. Positively regulates PDPK1 kinase activity by stimulating its dissociation from the 14-3-3 protein YWHAQ which acts as a negative regulator.
Mothers against decapentaplegic homolog 4 (SMAD4, UniProt Q13485). In muscle physiology, plays a central role in the balance between atrophy and hypertrophy. When recruited by MSTN, promotes atrophy response via phosphorylated SMAD2/4. MSTN decrease causes SMAD4 release and subsequent recruitment by the BMP pathway to promote hypertrophy via phosphorylated SMAD1/5/8. Acts synergistically with SMAD1 and YY1 in bone morphogenetic protein (BMP)-mediated cardiac-specific gene expression. Binds to SMAD binding elements (SBEs) (5'-GTCT/AGAC-3') within BMP response element (BMPRE) of cardiac activating regions (By similarity). Common SMAD (co-SMAD) is the coactivator and mediator of signal transduction by TGF-beta (transforming growth factor). Component of the heterotrimeric SMAD2/SMAD3-SMAD4 complex that forms in the nucleus and is required for the TGF-mediated signaling. Promotes binding of the SMAD2/SMAD4/FAST-1 complex to DNA and provides an activation function required for SMAD1 or SMAD2 to stimulate transcription. Component of the multimeric SMAD3/SMAD4/JUN/FOS complex which forms at the AP1 promoter site; required for synergistic transcriptional activity in response to TGF-beta. May act as a tumor suppressor. Positively regulates PDPK1 kinase activity by stimulating its dissociation from the 14-3-3 protein YWHAQ which acts as a negative regulator.